Curated chemical-gene interactions, Comparative Toxicogenomics Database
Organism: Rattus norvegicus

The compound results in decreased activity of protein:
- Gabrb2 (PMID 10841270)

Effects on cell and tissue processes:
- the compound results in increased cell death, in PC12 Cells (PMID 33381906)
- the compound results in decreased cellular metabolic process, in PC12 Cells (PMID 33381906)
- the compound affects mitotic cell cycle process, in Neurons, Cell Line, Tumor (PMID 33381906)
- [the compound affects mitotic cell cycle process] which results in increased mitotic G1 phase, in Neurons, Cell Line, Tumor (PMID 33381906)

Compound: avermectin (MeSH C019264)
